# Signal recognition particle
Organism: Schizosaccharomyces pombe 972h-
Complex Portal accession: CPX-26640
Also called: SRP complex

A conserved ribonucleoprotein particle, which includes in its structure a small cytoplasmic RNA (scRNA). In co-translational targeting of membrane and secretory proteins, SRP recognizes signal sequences as soon as they emerge from the ribosomal polypeptide exit tunnel and binds to the ribosome-nascent chain complex (RNC), leading to retardation of peptide elongation. The SRP-RNC complex is targeted to the endoplasmic reticulum (ER) membrane by interaction with the SRP receptor (SR). After docking to the membrane, the RNC is transferred to the protein-conducting channel, the translocon, and protein synthesis continues. The SRP-SR complex dissociates from the ribosome and, as a result of GTP hydrolysis, SRP and SR dissociate from each other. The genes encoding scR1 and SRP54 are not essential for growth, although SRP-deficient cells grow poorly, suggesting that an alternative, SRP-independent targeting pathway(s) to the ER membrane exists.

Properties: GTP binding to both SRP and SR is required for SRP-SR complex formation. Signal sequence binding and GTP-dependent interaction with SR are mediated by the SRP54 subunit, a multidomain protein with an N-terminal four-helix bundle (N domain), a central GTPase domain (G domain) and a C-terminal methionine-rich domain (M domain).

Gene Ontology: GTPase activity (GO:0003924); signal recognition particle, endoplasmic reticulum targeting (GO:0005786); SRP-dependent cotranslational protein targeting to membrane, signal sequence recognition (GO:0006617)

Components:
- SPAC17H9.07 (Uncharacterized protein C17H9.07, UniProt O13804)
- srp72 (Signal recognition particle subunit srp72, UniProt O59787)
- srp68 (Signal recognition particle subunit srp68, UniProt O74436)
- sec65 (Signal recognition particle sec65 subunit, UniProt O94407)
- srp54 (Signal recognition particle subunit SRP54, UniProt P21565)
- srp14 (Signal recognition particle subunit srp14, UniProt Q9P372)
- RNA URS0000D656E3_4896

EC: 3.6.5.4
Rhea reactions: RHEA:19669
Evidence: biological system reconstruction evidence based on inference from background scientific knowledge used in manual assertion (ECO:0005547)
References: PMID 2837764, PMID 7969124, PMID 40377270